Organism: Buchnera aphidicola subsp. Acyrthosiphon pisum (strain APS) (Acyrthosiphon pisum symbiotic bacterium)

Member: Bifunctional protein FolD, gene folD (BU486), UniProt P57557, EC 1.5.1.5, 3.5.4.9
  (6R)-5,10-methylene-5,6,7,8-tetrahydrofolate + NADP(+) = (6R)-5,10-methenyltetrahydrofolate + NADPH [RHEA:22812]
  (6R)-5,10-methenyltetrahydrofolate + H2O = (6R)-10-formyltetrahydrofolate + H(+) [RHEA:23700]
  Function: Catalyzes the oxidation of 5,10-methylenetetrahydrofolate to 5,10-methenyltetrahydrofolate and then the hydrolysis of 5,10-methenyltetrahydrofolate to 10-formyltetrahydrofolate.
  Evidence for the pathway: by sequence model
Member: Serine hydroxymethyltransferase, gene glyA (BU289), UniProt P57376, EC 2.1.2.1
  (6R)-5,10-methylene-5,6,7,8-tetrahydrofolate + glycine + H2O = (6S)-5,6,7,8-tetrahydrofolate + L-serine [RHEA:15481]
  Cofactors: pyridoxal 5'-phosphate
  Location: Cytoplasm
  Function: Catalyzes the reversible interconversion of serine and glycine with tetrahydrofolate (THF) serving as the one-carbon carrier. This reaction serves as the major source of one-carbon groups required for the biosynthesis of purines, thymidylate, methionine, and other important biomolecules. Also exhibits THF-independent aldolase activity toward beta-hydroxyamino acids, producing glycine and aldehydes, via a retro-aldol mechanism.
  Evidence for the pathway: by sequence model
Member: 5,10-methylenetetrahydrofolate reductase, gene metF (BU046), UniProt P57154, EC 1.5.1.54
  (6R)-5,10-methylene-5,6,7,8-tetrahydrofolate + NADH + H(+) => (6S)-5-methyl-5,6,7,8-tetrahydrofolate + NAD(+) [RHEA:19821]
  Cofactors: FAD

Pathway: tetrahydrofolate interconversion (one-carbon metabolism) in Buchnera aphidicola subsp. Acyrthosiphon pisum (strain APS) (Acyrthosiphon pisum symbiotic bacterium).
